ESRP1: pathway-derived functional interactions
Reactome functional interaction network. Organism: Homo sapiens.

- ESRP1 is functionally linked, without direction, to [activation, inhibition, same complex, shared input] GTF2F1, GTF2F2, NCBP1, NCBP2, POLR2A, POLR2B, POLR2C, POLR2D, POLR2E, POLR2F, POLR2G, POLR2H, POLR2I, POLR2J, POLR2K, POLR2L.
- ESRP1 is functionally linked, without direction, to [activation, inhibition] HNRNPA1, PTBP1.
- ESRP1 is functionally linked, without direction, to [same complex, shared input] ESRP2, HNRNPF, HNRNPH1, HNRNPM, RBFOX2, TIA1, TIAL1.